Relations of Homo sapiens PPP1R36 in Comparative Toxicogenomics Database, through Pathway Commons

PPP1R36 is affected by Zinc deficiency [PMID 18593933]; aristolochic acid A [PMID 33212167]; bisphenol A [PMID 25181051, 27685785, 29097150, 30816183, 31601247]; fulvestrant [PMID 31601247]; methylisothiazolinone [PMID 31629900]; methylmercury chloride [PMID 28001369]; nickel atom [PMID 25583101]; pentanal [PMID 26079696]; sodium arsenite [PMID 34032870].